MNXR147697: trimethylamine:cytochrome c oxidoreductase

Reaction: trimethylamine (MNXM1094294) + 2 Ferricytochrome c (MNXM731952) + H2O (WATER) = 3 H(+) (MNXM1) + 2 Ferrocytochrome c (MNXM731957) + trimethylamine N-oxide (MNXM736072)
Mass and charge balanced.
Compounds:
- trimethylamine (MNXM1094294; chebi:58389), C3H10N, charge 1, SMILES C[NH+](C)C
- Ferricytochrome c (MNXM731952; keggC:C00125), C42H44FeN8O8S2*4, charge 1, SMILES [*]NC(=O)[C@H](CSC(C)C1=C(C)/C2=C/C3=C(C(C)SC[C@H](NC([*])=O)C(=O)N[*])C(C)=C4/C=C5\N=C(/C=C6C(/CCC(=O)O)=C(C)/C(=C/C1=N2)N/6[Fe+]N43)C(CCC(=O)O)=C5C)NC([*])=O
- H2O (WATER; mnx:WATER), H2O, charge 0, SMILES [H]O[H]
- H(+) (MNXM1; mnx:PROTON), H, charge 1, SMILES [H+]
- Ferrocytochrome c (MNXM731957; keggC:C00126), C42H44FeN8O8S2*4, charge 0, SMILES [*]NC(=O)[C@H](CSC(C)C1=C(C)/C2=C/C3=C(C(C)SC[C@H](NC([*])=O)C(=O)N[*])C(C)=C4/C=C5\N=C(/C=C6C(/CCC(=O)O)=C(C)/C(=C/C1=N2)N/6[Fe]N43)C(CCC(=O)O)=C5C)NC([*])=O
- trimethylamine N-oxide (MNXM736072; chebi:15724), C3H9NO, charge 0, SMILES C[N+](C)(C)[O-]
EC numbers: 1.7.2.3 (trimethylamine-N-oxide reductase)

The same reaction in each source database:
- KEGG R02560 (trimethylamine:cytochrome c oxidoreductase): Trimethylamine + 2 Ferricytochrome c + H2O <=> Trimethylamine N-oxide + 2 Ferrocytochrome c + 2 H+
